Type: synthetic organic

Targets:
1. M1 receptor [CHRM1] (agonist; human; PMID 24863257)
2. M2 receptor [CHRM2] (agonist, full agonist; pEC50 9.8; human; PMID 23062057, 24863257)
3. M3 receptor [CHRM3] (agonist; human; PMID 24863257)
4. M4 receptor [CHRM4] (agonist, non-selective; human; PMID 24863257)
5. M5 receptor [CHRM5] (agonist, non-selective; human; PMID 24863257)

Ligand: iperoxo